imeglimin
Sus scrofa, Comparative Toxicogenomics Database, MeSH C575881

Effects on cell and tissue processes:
- alanosine inhibits the reaction [[imeglimin co-treated with Glucose] results in increased cell population proliferation], in Islets of Langerhans (PMID 40638403)
- [imeglimin co-treated with Glucose] results in increased cell population proliferation, in Islets of Langerhans (PMID 40638403)
